Reaction: N-carbamoyl-2-oxoglycine + phosphate = carbamoyl phosphate + oxamate
Mass and charge balanced.

The same reaction in each source database:
- BiGG: Carbamoyl phosphate + Oxamate = Oxalureate + Phosphate
- KEGG: Carbamoyl phosphate + Oxamate <=> Orthophosphate + Oxalureate
- MetaCyc: oxamate + carbamoyl phosphate <= phosphate + N-carbamoyl-2-oxoglycine
- Rhea: oxamate + carbamoyl phosphate = N-carbamoyl-2-oxoglycine + phosphate
- ModelSEED: Carbamoylphosphate + Oxamate = Phosphate + Oxalurate
- VMH: hydrogenphosphate + Oxalureate => Carbamoyl phosphate + Oxamate

Names: Oxamate transcarbamoylase; carbamoyl-phosphate:oxamate carbamoyltransferase; Carbamoyl-phosphate:oxamate carbamoyltransferase; R02937; oxamate carbamoyltransferase; oxamate transcarbamoylase; oxamic transcarbamylase
EC numbers: 2.1.3.5 (oxamate carbamoyltransferase)
Source identifiers: BiGG OXAMTC, KEGG R02937, MetaCyc OXAMATE-CARBAMOYLTRANSFERASE-RXN, Rhea 22984, ModelSEED rxn02104, VMH OXAMTC
MetaNetX MNXR102236
